MNXR146710: HMR 4771

Reaction: hydroxymethylbilane = uroporphyrinogen I + H2O
Mass and charge balanced.
Compounds:
- hydroxymethylbilane (MNXM547; chebi:57845), C40H38N4O17, charge -8, SMILES O=C([O-])CCC1=CNC(CC2=C(CCC(=O)[O-])C(CC(=O)[O-])=C(CC3=C(CCC(=O)[O-])C(CC(=O)[O-])=C(CC4=C(CCC(=O)[O-])C(CC(=O)[O-])=C(CO)N4)N3)N2)=C1CC(=O)[O-]
- uroporphyrinogen I (MNXM726770; chebi:62626), C40H36N4O16, charge -8, SMILES O=C([O-])CCC1=C2CC3=C(CC(=O)[O-])C(CCC(=O)[O-])=C(CC4=C(CC(=O)[O-])C(CCC(=O)[O-])=C(CC5=C(CC(=O)[O-])C(CCC(=O)[O-])=C(CC(=C1CC(=O)[O-])N2)N5)N4)N3
- H2O (WATER; mnx:WATER), H2O, charge 0, SMILES [H]O[H]

The same reaction in each source database:
- BiGG HMR_4771 (HMR 4771): Hydroxymethylbilane = H2O H2O + Uroporphyrinogen I(8-)
- BiGG UPP1S (Uroporphyrinogen I synthase): H2O H2O + Uroporphyrinogen I = Hydroxymethylbilane
- KEGG R03166: Hydroxymethylbilane <=> Uroporphyrinogen I + H2O
- MetaCyc RXN-14396: preuroporphyrinogen => uroporphyrinogen-I + H2O
- ModelSEED rxn02265 (R03166; uroporphyrinogen I synthase): Hydroxymethylbilane = H2O + UroporphyrinogenI
- ModelSEED rxn35412 (uroporphyrinogen I synthase; R_UPP1S): Hydroxymethylbilane = H2O + UroporphyrinogenI
- VMH HMR_4771: Water + UroporphyrinogenI => Hydroxymethylbilane
